EC 2.7.1.35: pyridoxal kinase (BRENDA) (part 5 of 5)
Reaction: ATP + pyridoxal = ADP + pyridoxal 5'-phosphate

Renaturation:
- the enzyme which has lost more than 90% of the alpha-helix content after treatment with 3 M guanidine hydrochloride regains more than 90% of the original catalytic activity after overnight dialysis against 10 mM potassium phosphate, pH 7 at 4°C; Homo sapiens [Lee 2000]

Application:
- agriculture (plants lacking enzyme activity display chlorosis and reduced plant size, and hypersensitivity to NaCl and sucrose. Mutant has higher level of pyridoxine, pyridoxamine, and pyridoxal 5'-phosphate. Mutant shows higher activity of pyridoxine/pyridoxamine 5'-phosphate oxidase as well as of the vitamin B6 de novo pathway enzyme Pdx1 and increased total vitamin B6 levels); Arabidopsis thaliana [Gonzalez 2007]
- drug development (in silico analysis of the human and parasite PdxK structure reveals significant differences in the active site region thus highlighting the potential of the parasite PdxK as an antileishmanial drug target); Leishmania donovani [Kumar 2018]
- medicine (ingestion of 4'-O-methylpyridoxine, i.e. ginkgotoxin, triggers epileptic convulsions and other neuronal symptoms. 4'-O-Methylpyridoxine is an competitive inhibitor of pyridoxal kinase and leads to temporarily reduced pyridoxal phosphate formation in vitro and possibly in vivo); Homo sapiens [Kaestner 2007]
- medicine (potential target for drugs); Plasmodium falciparum [Wrenger 2005]
- synthesis (production of cadaverine (1,5-diaminopentane) can be done by fermentation or direct bioconversion and plays an important role as a building block of polyamides. Lysine decarboxylase (CadA) transforms L-lysine to cadaverine and pyridoxal 5'-phosphate (PLP) can increase the conversion rate and yield as a cofactor. Biotransformation of cadaverine using whole Escherichia coli cells that overexpress lysine decarboxylase has many merits, such as the rapid conversion of L-lysine to cadaverine, possible application of high concentration reactions up to the molar level, production of less byproduct, and potential reuse of the enzyme by immobilization. But the supply of PLP, an essential cofactor of lysine decarboxylase, is the major bottleneck in this system. Among various PLP systems examined, pyridoxal kinase (PdxY) shows the highest conversion of PL to PLP, resulting in more than 60 % conversion of L-lysine to cadaverine with lysine decarboxylase. Method evaluation and optimization. Interconversion of interconvertion of pyridoxal and pyridoxamine has to be controlled); Escherichia coli [Kim 2017]

Names used:
- ePL kinase (two different forms encoded by genes PdxK and PdxY yielding kinase 1 and kinase 2, low activity of kinase 2 suggests that this kinase originally has another substrate but can also utilize pyridoxal); Escherichia coli [di Salvo 2004]
- ePL kinase 1; Escherichia coli [Safo 2006]
- hPL kinase; Homo sapiens [di Salvo 2004]
- HPLK; Homo sapiens [Cao 2006]
- LdPdxK; Leishmania donovani [Kumar 2018, Are 2020]
- PdxK; Ovis aries, Plasmodium falciparum, Bacillus subtilis, Homo sapiens, Escherichia coli, Trypanosoma brucei, Arabidopsis thaliana, Pseudomonas aeruginosa, Leishmania donovani, Drosophila melanogaster [Tang 2005, Wrenger 2005, Newman 2006a, Flanagan 2006, Safo 2006, Bach 2005, Newman 2006b, Jones 2012, Rueschhoff 2013, Kronenberger 2014, Kim 2016, Castro-Fernandez 2014, Ramos 2019, Gao 2019, Kumar 2018, Are 2020, Mascolo 2019]
- PdxK (formerly ThiD); Bacillus subtilis [Park 2004]
- pdxY; Escherichia coli [Kim 2017]
- PKH; Homo sapiens [Kaestner 2007]
- PL kinase; Homo sapiens [Gandhi 2012, Ramos 2019]
- PLK; Homo sapiens, Bombyx mori, Salmonella enterica subsp. enterica serovar Typhimurium [Musayev 2007, Huang 2011, Navarro 2013, Deka 2019]
- Plk1; Escherichia coli [di Salvo 2015]
- pyridoxal kinase; Homo sapiens, Rattus norvegicus [Gandhi 2009, Kwak 2009b]
- pyridoxal kinase 1; Escherichia coli [Safo 2006]
- pyridoxal kinase PKL (splice variant 1); Brassica napus [Yu 2008]
- pyridoxal kinase PKL (splice variant 2); Brassica napus [Yu 2008]
- pyridoxal/pyridoxine kinase; Plasmodium falciparum [Mueller 2009]
- salt overly sensitive4; Arabidopsis thaliana [Gonzalez 2007]
- SAV0580; Staphylococcus aureus [Nodwell 2014]
- Sos4; Arabidopsis thaliana [Gonzalez 2007]
- Sos4 (gene name, salt overly sensitive); Arabidopsis thaliana [Rueschhoff 2013]
- StPLK; Salmonella enterica subsp. enterica serovar Typhimurium [Deka 2019]

References:
[Lee 2000] Lee, H.S.; Moon, B.J.; Choi, S.Y.; Kwon, O.S. Human pyridoxal kinase: overexpression and properties of the recombinant enzyme (2000), Mol. Cells, 10, 452-459.
[Park 2004] Park, J.H.; Burns, K.; Kinsland, C.; Begley, T.P. Characterization of two kinases involved in thiamine pyrophosphate and pyridoxal phosphate biosynthesis in Bacillus subtilis: 4-amino-5-hydroxymethyl-2methylpyrimidine kinase and pyridoxal kinase (2004), J. Bacteriol., 186, 1571-1573.
[Tang 2005] Tang, L.; Li, M.H.; Cao, P.; Wang, F.; Chang, W.R.; Bach, S.; Reinhardt, J.; Ferandin, Y.; Galons, H.; Wan, Y.; Gray, N.; Meijer, L.; Jiang, T.; Liang, D.C. Crystal structure of pyridoxal kinase in complex with roscovitine and derivatives (2005), J. Biol. Chem., 280, 31220-31229.
[Wrenger 2005] Wrenger, C.; Eschbach, M.L.; Muller, I.B.; Warnecke, D.; Walter, R.D. Analysis of the vitamin B6 biosynthesis pathway in the human malaria parasite Plasmodium falciparum (2005), J. Biol. Chem., 280, 5242-5248.
[di Salvo 2004] di Salvo, M.L.; Hunt, S.; Schirch, V. Expression, purification, and kinetic constants for human and Escherichia coli pyridoxal kinases (2004), Protein Expr. Purif., 36, 300-306.
[Newman 2006a] Newman, J.A.; Das, S.K.; Sedelnikova, S.E.; Rice, D.W. Cloning, purification and preliminary crystallographic analysis of a putative pyridoxal kinase from Bacillus subtilis (2006), Acta Crystallogr. Sect. F, F62, 1006-1009.
[Kaestner 2007] Kaestner, U.; Hallmen, C.; Wiese, M.; Leistner, E.; Drewke, C. The human pyridoxal kinase, a plausible target for ginkgotoxin from Ginkgo biloba (2007), FEBS J., 274, 1036-1045.
[Flanagan 2006] Flanagan, J.M.; Beutler, E. The genetic basis of human erythrocyte pyridoxal kinase activity variation (2006), Haematologica, 91, 801-804.
[Safo 2006] Safo, M.K.; Musayev, F.N.; di Salvo, M.L.; Hunt, S.; Claude, J.B.; Schirch, V. Crystal structure of pyridoxal kinase from the Escherichia coli pdxK gene: implications for the classification of pyridoxal kinases (2006), J. Bacteriol., 188, 4542-4552.
[Bach 2005] Bach, S.; Knockaert, M.; Reinhardt, J.; Lozach, O.; Schmitt, S.; Baratte, B.; Koken, M.; Coburn, S.P.; Tang, L.; Jiang, T.; Liang, D.C.; Galons, H.; Dierick, J.F.; Pinna, L.A.; Meggio, F.; Totzke, F.; Schaechtele, C.; Lerman, A.S.; Carnero, A.; Wan, Y.; Gray, N.; Meijer, L. Roscovitine targets, protein kinases and pyridoxal kinase (2005), J. Biol. Chem., 280, 31208-31219.
[Newman 2006b] Newman, J.A.; Das, S.K.; Sedelnikova, S.E.; Rice, D.W. The crystal structure of an ADP complex of Bacillus subtilis pyridoxal kinase provides evidence for the parallel emergence of enzyme activity during evolution (2006), J. Mol. Biol., 363, 520-530.
[Cao 2006] Cao, P.; Gong, Y.; Tang, L.; Leung, Y.C.; Jiang, T. Crystal structure of human pyridoxal kinase (2006), J. Struct. Biol., 154, 327-332.
[Musayev 2007] Musayev, F.N.; Di Salvo, M.L.; Ko, T.P.; Gandhi, A.K.; Goswami, A.; Schirch, V.; Safo, M.K. Crystal Structure of human pyridoxal kinase: Structural basis of M+ and M2+ activation (2007), Protein Sci., 16, 2184-2194.
[Gonzalez 2007] Gonzalez, E.; Danehower, D.; Daub, M.E. Vitamer levels, stress response, enzyme activity, and gene regulation of Arabidopsis lines mutant in the pyridoxine/pyridoxamine 5-phosphate oxidase (PDX3) and the pyridoxal kinase (SOS4) genes involved in the vitamin B6 salvage pathway (2007), Plant Physiol., 145, 985-996.
[Yu 2008] Yu, S.; Luo, L. Expression analysis of a novel pyridoxal kinase messenger RNA splice variant, PKL, in oil rape suffering abiotic stress and phytohormones (2008), Acta Biochim. Biophys. Sin. (Shanghai), 40, 1005-1014.
[Gandhi 2009] Gandhi, A.K.; Ghatge, M.S.; Musayev, F.N.; Sease, A.; Aboagye, S.O.; di Salvo, M.L.; Schirch, V.; Safo, M.K. Kinetic and structural studies of the role of the active site residue Asp235 of human pyridoxal kinase (2009), Biochem. Biophys. Res. Commun., 381, 12-15.
[Kwak 2009b] Kwak, S.E.; Kim, J.E.; Kim, D.W.; Kwon, O.S.; Choi, S.Y.; Kang, T.C. Enhanced pyridoxal 5-phosphate synthetic enzyme immunoreactivities do not contribute to GABAergic inhibition in the rat hippocampus following pilocarpine-induced status epilepticus (2009), Neuroscience, 159, 1108-1118.
[Mueller 2009] Mueller, I.B.; Wu, F.; Bergmann, B.; Knoeckel, J.; Walter, R.D.; Gehring, H.; Wrenger, C. Poisoning pyridoxal 5-phosphate-dependent enzymes: a new strategy to target the malaria parasite Plasmodium falciparum (2009), PLoS ONE, 4, e4406.
[Huang 2011] Huang, S.; Ma, W.; Zhang, P.; Zhang, J.; Xie, Y.; Huang, L. Recombinant expression, purification and characterization of Bombyx mori (Lepidoptera: Bombycidae) pyridoxal kinase (2011), Eur. J. Entomol., 108, 25-34.
[Jones 2012] Jones, D.C.; Alphey, M.S.; Wyllie, S.; Fairlamb, A.H. Chemical, genetic and structural assessment of pyridoxal kinase as a drug target in the African trypanosome (2012), Mol. Microbiol., 86, 51-64.
[Rueschhoff 2013] Rueschhoff, E.E.; Gillikin, J.W.; Sederoff, H.W.; Daub, M.E. The SOS4 pyridoxal kinase is required for maintenance of vitamin B6-mediated processes in chloroplasts (2013), Plant Physiol. Biochem., 63, 281-291.
[Gandhi 2012] Gandhi, A.K.; Desai, J.V.; Ghatge, M.S.; di Salvo, M.L.; Di Biase, S.; Danso-Danquah, R.; Musayev, F.N.; Contestabile, R.; Schirch, V.; Safo, M.K. Crystal structures of human pyridoxal kinase in complex with the neurotoxins, ginkgotoxin and theophylline: insights into pyridoxal kinase inhibition (2012), PLoS ONE, 7, e40954.
[Kronenberger 2014] Kronenberger, T.; Lunev, S.; Wrenger, C.; Groves, M.R. Purification, crystallization and preliminary X-ray diffraction analysis of pyridoxal kinase from Plasmodium falciparum (PfPdxK) (2014), Acta Crystallogr. Sect. F, 70, 1550-1555.
[Kim 2016] Kim, M.I.; Hong, M. Crystal structure and catalytic mechanism of pyridoxal kinase from Pseudomonas aeruginosa (2016), Biochem. Biophys. Res. Commun., 478, 300-306.
[di Salvo 2015] di Salvo, M.L.; Nogues, I.; Parroni, A.; Tramonti, A.; Milano, T.; Pascarella, S.; Contestabile, R. On the mechanism of Escherichia coli pyridoxal kinase inhibition by pyridoxal and pyridoxal 5-phosphate (2015), Biochim. Biophys. Acta, 1854, 1160-1166.
[Navarro 2013] Navarro, F.; Ramirez-Sarmiento, C.A.; Guixe, V. Catalytic and regulatory roles of species involved in metal-nucleotide equilibriums in human pyridoxal kinase (2013), Biometals, 26, 805-812.
[Castro-Fernandez 2014] Castro-Fernandez, V.; Bravo-Moraga, F.; Ramirez-Sarmiento, C.A.; Guixe, V. Emergence of pyridoxal phosphorylation through a promiscuous ancestor during the evolution of hydroxymethyl pyrimidine kinases (2014), FEBS Lett., 588, 3068-3073.
[Nodwell 2014] Nodwell, M.B.; Koch, M.F.; Alte, F.; Schneider, S.; Sieber, S.A. A subfamily of bacterial ribokinases utilizes a hemithioacetal for pyridoxal phosphate salvage (2014), J. Am. Chem. Soc., 136, 4992-4999.
[Ramos 2019] Ramos, R.J.; Albersen, M.; Vringer, E.; Bosma, M.; Zwakenberg, S.; Zwartkruis, F.; Jans, J.J.M.; Verhoeven-Duif, N.M. Discovery of pyridoxal reductase activity as part of human vitamin B6 metabolism (2019), Biochim. Biophys. Acta, 1863, 1088-1097 .
[Gao 2019] Gao, K.; Wang, W.; Kronenberger, T.; Wrenger, C.; Groves, M. The crystal structure of the Plasmodium falciparum PdxK provides an experimental model for pro-drug activation (2019), Crystals, 9, 534 .
[Kim 2017] Kim, J.H.; Kim, J.; Kim, H.J.; Sathiyanarayanan, G.; Bhatia, S.K.; Song, H.S.; Choi, Y.K.; Kim, Y.G.; Park, K.; Yang, Y.H. Biotransformation of pyridoxal 5-phosphate from pyridoxal by pyridoxal kinase (pdxY) to support cadaverine production in Escherichia coli (2017), Enzyme Microb. Technol., 104, 9-15 .
[Deka 2019] Deka, G.; Kalyani, J.N.; Jahangir, F.B.; Sabharwal, P.; Savithri, H.S.; Murthy, M.R.N. Structural and functional studies on Salmonella typhimurium pyridoxal kinase the first structural evidence for the formation of Schiff base with the substrate (2019), FEBS J., 286, 3684-3700 .
[Kumar 2018] Kumar, V.; Sharma, M.; Rakesh, B.R.; Malik, C.K.; Neelagiri, S.; Neerupudi, K.B.; Garg, P.; Singh, S. Pyridoxal kinase a vitamin B6 salvage pathway enzyme from Leishmania donovani (2018), Int. J. Biol. Macromol., 119, 320-334 .
[Are 2020] Are, S.; Gatreddi, S.; Jakkula, P.; Qureshi, I.A. Structural attributes and substrate specificity of pyridoxal kinase from Leishmania donovani (2020), Int. J. Biol. Macromol., 152, 812-827 .
[Mascolo 2019] Mascolo, E.; Barile, A.; Mecarelli, L.S.; Amoroso, N.; Merigliano, C.; Massimi, A.; Saggio, I.; Hansen, T.; Tramonti, A.; Di Salvo, M.L.; Barbetti, F.; Contestabile, R.; Verni, F. The expression of four pyridoxal kinase (PDXK) human variants in Drosophila impacts on genome integrity (2019), Sci. Rep., 9, 14188 .